L-methionine biosynthesis via salvage pathway in Microcystis aeruginosa

Class: Amino-acid biosynthesis

Sub-pathway: L-methionine from S-methyl-5-thio-alpha-D-ribose 1-phosphate
Step 1 of 6: Methylthioribose-1-phosphate isomerase, gene mtnA, UniProt A8YD90, EC 5.3.1.23
  5-(methylsulfanyl)-alpha-D-ribose 1-phosphate = 5-(methylsulfanyl)-D-ribulose 1-phosphate [RHEA:19989]
  Evidence for the pathway: by sequence model
Step 3 of 6: 2,3-diketo-5-methylthiopentyl-1-phosphate enolase, gene mtnW, UniProt A8YER2, EC 5.3.2.5
  5-methylsulfanyl-2,3-dioxopentyl phosphate = 2-hydroxy-5-methylsulfanyl-3-oxopent-1-enyl phosphate [RHEA:18769]
  Cofactors: Mg(2+)
  Function: Catalyzes the enolization of 2,3-diketo-5-methylthiopentyl-1-phosphate (DK-MTP-1-P) into 2-hydroxy-3-keto-5-methylthiopentenyl-1-phosphate (HK-MTPenyl-1-P).
Step 4 of 6: 2-hydroxy-3-keto-5-methylthiopentenyl-1-phosphate phosphatase, gene mtnX, UniProt A8YIE1, EC 3.1.3.87
  2-hydroxy-5-methylsulfanyl-3-oxopent-1-enyl phosphate + H2O = 1,2-dihydroxy-5-(methylsulfanyl)pent-1-en-3-one + phosphate [RHEA:14481]
  Function: Dephosphorylates 2-hydroxy-3-keto-5-methylthiopentenyl-1-phosphate (HK-MTPenyl-1-P) yielding 1,2-dihydroxy-3-keto-5-methylthiopentene (DHK-MTPene).
  Evidence for the pathway: by sequence model
Step 5 of 6: Acireductone dioxygenase, gene mtnD, UniProt A8YMJ4, EC 1.13.11.54, 1.13.11.53
  1,2-dihydroxy-5-(methylsulfanyl)pent-1-en-3-one + O2 = 3-(methylsulfanyl)propanoate + CO + formate + 2 H(+) [RHEA:14161]
  1,2-dihydroxy-5-(methylsulfanyl)pent-1-en-3-one + O2 = 4-methylsulfanyl-2-oxobutanoate + formate + 2 H(+) [RHEA:24504]
  Cofactors: Fe(2+), Ni(2+)
  Function: Catalyzes 2 different reactions between oxygen and the acireductone 1,2-dihydroxy-3-keto-5-methylthiopentene (DHK-MTPene) depending upon the metal bound in the active site. Fe-containing acireductone dioxygenase (Fe-ARD) produces formate and 2-keto-4-methylthiobutyrate (KMTB), the alpha-ketoacid precursor of methionine in the methionine recycle pathway. Ni-containing acireductone dioxygenase (Ni-ARD) produces methylthiopropionate, carbon monoxide and formate, and does not lie on the methionine recycle pathway.
  Evidence for the pathway: by sequence model
